RHEA:64136: N-(9Z-octadecenoyl)-L-asparagine + H2O = L-asparagine + (9Z)-octadecenoate

Left side:
- N-(9Z-octadecenoyl)-L-asparagine [N-oleoyl-L-asparagine(1−)]: CHEBI:149730; formula C22H39N2O4, charge -1; SMILES CCCCCCCC/C=C\CCCCCCCC(=O)N[C@@H](CC(N)=O)C(=O)[O-]
- H2O [water]: CHEBI:15377; formula H2O, charge 0; SMILES O
Right side:
- L-asparagine [L-asparagine zwitterion]: CHEBI:58048; formula C4H8N2O3, charge 0; SMILES NC(=O)C[C@H]([NH3+])C(=O)[O-]
- (9Z)-octadecenoate [oleate]: CHEBI:30823; formula C18H33O2, charge -1; SMILES CCCCCCCC/C=C\CCCCCCCC(=O)[O-]
Reaction SMILES (left to right): [H][C@@](CC(N)=O)(NC(=O)CCCCCCC/C=C\CCCCCCCC)C(=O)[O-].[H]O[H]>>NC(=O)C[C@H]([NH3+])C(=O)[O-].CCCCCCCC/C=C\CCCCCCCC(=O)[O-]
Status: approved, chemically balanced.
Gene Ontology function: GO:0004046 aminoacylase activity
Specific form of: an N-(fatty acyl)-L-asparagine + H2O = L-asparagine + a fatty acid (RHEA:64140)

Enzymes curated in Swiss-Prot (7 proteins, 6 organisms):
- Mus musculus (Mouse): Pm20d1, N-fatty-acyl-amino acid synthase/hydrolase PM20D1 (Q8C165; physiological direction left-to-right; experimental; PMID:32271712)
- Bos taurus (Bovine): PM20D1, N-fatty-acyl-amino acid synthase/hydrolase PM20D1 (Q2T9M7; physiological direction left-to-right; by similarity)
- Danio rerio (Zebrafish) (Brachydanio rerio): pm20d1.2, N-fatty-acyl-amino acid synthase/hydrolase PM20D1.2 (Q08BB2; physiological direction left-to-right; by similarity); pm20d1.1, N-fatty-acyl-amino acid synthase/hydrolase PM20D1.1 (Q32LT9; physiological direction left-to-right; by similarity)
- Gallus gallus (Chicken): PM20D1, N-fatty-acyl-amino acid synthase/hydrolase PM20D1 (Q5ZL18; physiological direction left-to-right; by similarity)
- Homo sapiens (Human): PM20D1, N-fatty-acyl-amino acid synthase/hydrolase PM20D1 (Q6GTS8; physiological direction left-to-right; by similarity)
- Xenopus tropicalis (Western clawed frog) (Silurana tropicalis): pm20d1, N-fatty-acyl-amino acid synthase/hydrolase PM20D1 (Q08BT9; physiological direction left-to-right; by similarity)

Literature: PMID:32271712
